MNXR204724: reaction in the MetaNetX namespace

Reaction: (7Z,10Z,13Z,16Z,19Z)-docosapentaenoyl-CoA (MNXM1104511) + diphosphate (MNXM11) + AMP (MNXM728294) = all-cis-7,10,13,16,19-docosapentaenoate (MNXM1555884) + ATP (MNXM3) + CoA (MNXM727276)
Mass and charge balanced.
Compounds:
- (7Z,10Z,13Z,16Z,19Z)-docosapentaenoyl-CoA (MNXM1104511; chebi:73870), C43H64N7O17P3S, charge -4, SMILES CC/C=C\C/C=C\C/C=C\C/C=C\C/C=C\CCCCCC(=O)SCCNC(=O)CCNC(=O)[C@H](O)C(C)(C)COP(=O)([O-])OP(=O)([O-])OC[C@H]1O[C@@H](N2C=NC3=C2N=CN=C3N)[C@H](O)[C@@H]1OP(=O)([O-])[O-]
- diphosphate (MNXM11; chebi:33019), HO7P2, charge -3, SMILES [H]OP(=O)([O-])OP(=O)([O-])[O-]
- AMP (MNXM728294; chebi:456215), C10H12N5O7P, charge -2, SMILES NC1=NC=NC2=C1N=CN2[C@@H]1O[C@H](COP(=O)([O-])[O-])[C@@H](O)[C@H]1O
- all-cis-7,10,13,16,19-docosapentaenoate (MNXM1555884; hmdb:HMDB0304261), C22H33O2, charge -1, SMILES CC/C=C\C/C=C\CC=CC/C=C\C/C=C\CCCCCC(=O)[O-]
- ATP (MNXM3; chebi:30616), C10H12N5O13P3, charge -4, SMILES NC1=NC=NC2=C1N=CN2[C@@H]1O[C@H](COP(=O)([O-])OP(=O)([O-])OP(=O)([O-])[O-])[C@@H](O)[C@H]1O
- CoA (MNXM727276; chebi:57287), C21H32N7O16P3S, charge -4, SMILES CC(C)(COP(=O)([O-])OP(=O)([O-])OC[C@H]1O[C@@H](N2C=NC3=C2N=CN=C3N)[C@H](O)[C@@H]1OP(=O)([O-])[O-])[C@@H](O)C(=O)NCCC(=O)NCCS

The same reaction in each source database:
- VMH FACOAL2252: ATP + Coenzyme A + clupanodonic acid => AMP + Diphosphate + clupanodonyl CoA
- VMH HMR_2985: ATP + Coenzyme A + clupanodonic acid => AMP + Diphosphate + clupanodonyl CoA
